Ligand: [3H]QNB
Type: synthetic organic

Targets:
1. M1 receptor [CHRM1] (antagonist; pKd 10.6-10.8; human; PMID 3443095, 7562472)
2. M2 receptor [CHRM2] (antagonist; pKd 10.1-10.6; human; PMID 3443095, 7562472)
3. M3 receptor [CHRM3] (antagonist; pKd 10.4; human; PMID 3443095, 7562472)
4. M4 receptor [CHRM4] (antagonist; pKd 9.7-10.5; human; PMID 2841607, 7562472)
5. M5 receptor [CHRM5] (antagonist; pKd 10.2-10.7; human; PMID 7562472)